# tolcapone
Type: chemical
Organism: Homo sapiens
Identifier: CHEBI:63630

Targets:
tolcapone (chemical) down-regulates the activity of COMT by chemical inhibition. PMID 9681662, PMID 26919286